Curated chemical-gene interactions, Comparative Toxicogenomics Database
Organism: Mus musculus

The compound results in increased phosphorylation of protein:
- Akt1, Creb1 (PMID 26363153)
- Mapk1, Mapk3 (PMID 15879681)

The compound affects the expression of mRNA:
- mt-Atp6, Bcl2, mt-Nd2, Ppargc1a (PMID 26363153)

The compound results in decreased expression of protein:
- Lep, Rbp4, Tnf (PMID 30445784)
- Il1b (PMID 34581093)

The compound results in increased expression of protein:
- Adipoq (PMID 30445784)
- Il10 (PMID 34581093)
- Parp1 (PMID 16753784)

The compound results in decreased activity of protein:
- Ptgs1, Ptgs2 (PMID 11962253)

The compound results in decreased degradation of protein:
- Dffa (PMID 16753784)

Interactions in context:
- [Quercetin co-treated with the compound] results in increased phosphorylation of AKT1 protein (PMID 26363153)
- the compound inhibits the reaction [APOE gene mutant form results in increased expression of EDN1 protein] (PMID 20093625)
- the compound inhibits the reaction [MAPK14 protein results in increased phosphorylation of ATF2 protein] (PMID 30453148)
- the compound affects the reaction [Quercetin affects the expression of ATP6 mRNA] (PMID 26363153)
- Quercetin affects the reaction [the compound affects the expression of ATP6 mRNA] (PMID 26363153)
- the compound inhibits the reaction [sodium arsenite results in decreased expression of BCL2 protein] (PMID 39182636)
- Quercetin affects the reaction [the compound affects the expression of BCL2 mRNA] (PMID 26363153)
- the compound inhibits the reaction [Cisplatin results in increased cleavage of CASP3 protein] (PMID 20883750)
- the compound inhibits the reaction [sodium arsenite results in increased cleavage of CASP3 protein] (PMID 39182636)
- the compound inhibits the reaction [tert-Butylhydroperoxide results in increased cleavage of CASP3 protein] (PMID 16753784)
- the compound inhibits the reaction [sodium arsenite results in decreased activity of CAT protein] (PMID 39182636)
- the compound inhibits the reaction [tert-Butylhydroperoxide results in decreased activity of CAT protein] (PMID 16753784)
- [Resveratrol co-treated with the compound co-treated with caffeic acid] results in decreased expression of CCL2 mRNA (PMID 16806235)
- [Resveratrol co-treated with the compound co-treated with caffeic acid] results in decreased expression of CCL3 mRNA (PMID 16806235)
- [Resveratrol co-treated with the compound co-treated with caffeic acid] results in decreased expression of CCL4 mRNA (PMID 16806235)
- [Resveratrol co-treated with the compound co-treated with caffeic acid] results in decreased expression of CCR1 mRNA (PMID 16806235)
- [Resveratrol co-treated with the compound co-treated with caffeic acid] results in decreased expression of CCR2 mRNA (PMID 16806235)
- [Resveratrol co-treated with the compound co-treated with caffeic acid] results in decreased expression of CCR4 mRNA (PMID 16806235)
- [Resveratrol co-treated with the compound co-treated with caffeic acid] results in decreased expression of CD4 mRNA (PMID 16806235)
- [Resveratrol co-treated with the compound co-treated with caffeic acid] results in decreased expression of CD68 mRNA (PMID 16806235)
- [the compound co-treated with Zymosan] results in decreased expression of COX2 protein (PMID 30481570)
- the compound promotes the reaction [Zymosan results in increased expression of COX2 protein] (PMID 30481570)
- [the compound co-treated with Quercetin] results in increased phosphorylation of CREB1 protein (PMID 26363153)
- [the compound co-treated with Dietary Fats] affects the expression of CYBB mRNA (PMID 25861419)
- [Sodium Glutamate co-treated with gallocatechol co-treated with the compound co-treated with epigallocatechin gallate co-treated with epicatechin gallate co-treated with gallocatechol co-treated with gallocatechin gallate] affects the expression of CYP1A2 mRNA (PMID 25663641)
- [Sodium Glutamate co-treated with gallocatechol co-treated with the compound co-treated with epigallocatechin gallate co-treated with epicatechin gallate co-treated with gallocatechol co-treated with gallocatechin gallate] affects the expression of CYP2A5 mRNA (PMID 25663641)
- [Sodium Glutamate co-treated with gallocatechol co-treated with the compound co-treated with epigallocatechin gallate co-treated with epicatechin gallate co-treated with gallocatechol co-treated with gallocatechin gallate] affects the expression of CYP2B10 mRNA (PMID 25663641)
- [Sodium Glutamate co-treated with gallocatechol co-treated with the compound co-treated with epigallocatechin gallate co-treated with epicatechin gallate co-treated with gallocatechol co-treated with gallocatechin gallate] affects the expression of CYP2C29 mRNA (PMID 25663641)
- [Sodium Glutamate co-treated with gallocatechol co-treated with the compound co-treated with epigallocatechin gallate co-treated with epicatechin gallate co-treated with gallocatechol co-treated with gallocatechin gallate] affects the expression of CYP2D22 mRNA (PMID 25663641)
- [Sodium Glutamate co-treated with gallocatechol co-treated with the compound co-treated with epigallocatechin gallate co-treated with epicatechin gallate co-treated with gallocatechol co-treated with gallocatechin gallate] affects the expression of CYP2E1 mRNA (PMID 25663641)
- [Sodium Glutamate co-treated with gallocatechol co-treated with the compound co-treated with epigallocatechin gallate co-treated with epicatechin gallate co-treated with gallocatechol co-treated with gallocatechin gallate] affects the expression of CYP3A11 mRNA (PMID 25663641)
- [Sodium Glutamate co-treated with gallocatechol co-treated with the compound co-treated with epigallocatechin gallate co-treated with epicatechin gallate co-treated with gallocatechol co-treated with gallocatechin gallate] affects the expression of CYP3A13 mRNA (PMID 25663641)
- [Resveratrol co-treated with the compound co-treated with caffeic acid] results in decreased expression of EDN1 mRNA (PMID 16806235)
- [the compound co-treated with Dietary Fats] affects the expression of FASN mRNA (PMID 25861419)
- [the compound co-treated with Dietary Fats] affects the expression of G6PC1 mRNA (PMID 25861419)
- [the compound co-treated with Dietary Fats] affects the expression of GPAM mRNA (PMID 25861419)
- the compound inhibits the reaction [Methotrexate results in increased activity of GPT protein] (PMID 34802285)
- the compound inhibits the reaction [sodium arsenite results in increased activity of GPT protein] (PMID 39182636)
- [Resveratrol co-treated with the compound co-treated with caffeic acid] results in decreased expression of HAVCR2 mRNA (PMID 16806235)
- the compound inhibits the reaction [Methotrexate results in increased expression of IL1B protein] (PMID 34802285)
- the compound inhibits the reaction [lipopolysaccharide, E coli O55-B5 results in increased expression of IL6 mRNA] (PMID 30453148)
- the compound inhibits the reaction [lipopolysaccharide, E coli O55-B5 results in increased expression of IL6 protein] (PMID 30453148)
- [Sodium Glutamate co-treated with gallocatechol co-treated with the compound co-treated with epigallocatechin gallate co-treated with epicatechin gallate co-treated with gallocatechol co-treated with gallocatechin gallate] affects the expression of INS1 protein (PMID 25663641)
- the compound inhibits the reaction [lipopolysaccharide, E coli O55-B5 results in increased expression of and results in increased phosphorylation of JUN protein] (PMID 30453148)
- [Sodium Glutamate co-treated with gallocatechol co-treated with the compound co-treated with epigallocatechin gallate co-treated with epicatechin gallate co-treated with gallocatechol co-treated with gallocatechin gallate] affects the expression of LEP protein (PMID 25663641)
- the compound inhibits the reaction [Cisplatin results in increased phosphorylation of and results in increased activity of MAPK1 protein] (PMID 20883750)
- the compound binds to and results in decreased activity of MAPK14 protein (PMID 30453148)
- the compound inhibits the reaction [lipopolysaccharide, E coli O55-B5 results in increased phosphorylation of MAPK14 protein] (PMID 30453148)
- the compound inhibits the reaction [Cisplatin results in increased phosphorylation of and results in increased activity of MAPK3 protein] (PMID 20883750)
- the compound affects the reaction [Quercetin affects the expression of ND2 mRNA] (PMID 26363153)
- Quercetin affects the reaction [the compound affects the expression of ND2 mRNA] (PMID 26363153)
- the compound inhibits the reaction [tert-Butylhydroperoxide results in increased phosphorylation of NFKBIA protein] (PMID 15879681)
- the compound inhibits the reaction [Lipopolysaccharides results in increased expression of NOS2 protein] (PMID 12512693)
- the compound inhibits the reaction [3-chloroperbenzoic acid results in increased activity of ODC1 protein] (PMID 7653998)
- the compound inhibits the reaction [tert-Butylhydroperoxide results in increased cleavage of PARP1 protein] (PMID 16753784)
- Quercetin affects the reaction [the compound affects the expression of PPARGC1A mRNA] (PMID 26363153)
- the compound inhibits the reaction [sodium arsenite results in increased expression of RELA protein] (PMID 39182636)
- the compound inhibits the reaction [tert-Butylhydroperoxide affects the localization of RELA protein] (PMID 15879681)
- the compound results in decreased expression of and results in decreased phosphorylation of RELA protein (PMID 34581093)
- [the compound co-treated with Benzo(a)pyrene] results in increased expression of SOD2 mRNA (PMID 28533128)
- the compound inhibits the reaction [sodium arsenite results in increased expression of TLR4 protein] (PMID 39182636)
- the compound inhibits the reaction [Benzo(a)pyrene results in increased expression of TNF mRNA] (PMID 28533128)
- the compound inhibits the reaction [lipopolysaccharide, E coli O55-B5 results in increased expression of TNF mRNA] (PMID 30453148)
- the compound inhibits the reaction [lipopolysaccharide, E coli O55-B5 results in increased expression of TNF protein] (PMID 30453148)
- the compound inhibits the reaction [Methotrexate results in increased expression of TNF protein] (PMID 34802285)
- the compound inhibits the reaction [sodium arsenite results in increased expression of TNF protein] (PMID 39182636)
- the compound inhibits the reaction [tert-Butylhydroperoxide results in increased phosphorylation of TRP53 protein] (PMID 15879681)

Effects on cell and tissue processes:
- the compound inhibits the reaction [sodium arsenite results in increased alkaline phosphatase activity], in Serum (PMID 39182636)
- the compound inhibits the reaction [sodium arsenite results in increased apoptotic chromosome condensation], in Liver (PMID 39182636)
- the compound inhibits the reaction [[Glucose deficiency co-treated with Oxygen deficiency] results in increased apoptotic process], in Cerebral Cortex, Neurons, Cells, Cultured (PMID 26363153)
- the compound promotes the reaction [Quercetin inhibits the reaction [[Glucose deficiency co-treated with Oxygen deficiency] results in increased apoptotic process]], in Cerebral Cortex, Neurons, Cells, Cultured (PMID 26363153)
- Quercetin promotes the reaction [the compound inhibits the reaction [[Glucose deficiency co-treated with Oxygen deficiency] results in increased apoptotic process]], in Cerebral Cortex, Neurons, Cells, Cultured (PMID 26363153)
- the compound inhibits the reaction [[Glucose deficiency co-treated with Oxygen deficiency] results in increased cell death], in Cerebral Cortex, Neurons, Cells, Cultured (PMID 26363153)
- the compound promotes the reaction [Quercetin inhibits the reaction [[Glucose deficiency co-treated with Oxygen deficiency] results in increased cell death]], in Cerebral Cortex, Neurons, Cells, Cultured (PMID 26363153)
- Quercetin promotes the reaction [the compound inhibits the reaction [[Glucose deficiency co-treated with Oxygen deficiency] results in increased cell death]], in Cerebral Cortex, Neurons, Cells, Cultured (PMID 26363153)
- the compound results in increased cell migration, in Colon, Epithelial Cells (PMID 15231453)
- the compound inhibits the reaction [Benzo(a)pyrene results in increased cell population proliferation], in Fibroblasts, Cell Line, Transformed (PMID 28533128)
- [Quercetin co-treated with the compound] affects the reaction [[Glucose deficiency co-treated with Oxygen deficiency] results in decreased cellular respiration], in Cerebral Cortex, Neurons, Cells, Cultured (PMID 26363153)
- the compound inhibits the reaction [[Methotrexate results in increased detection of oxidative stress] which results in increased abundance of Nitric Oxide], in Liver (PMID 34802285)
- the compound inhibits the reaction [[sodium arsenite results in increased detection of oxidative stress] which results in decreased abundance of Glutathione], in Liver (PMID 39182636)
- the compound inhibits the reaction [[sodium arsenite results in increased detection of oxidative stress] which results in increased abundance of Thiobarbituric Acid Reactive Substances], in Liver (PMID 39182636)
- [Sodium Glutamate co-treated with gallocatechol co-treated with the compound co-treated with epigallocatechin gallate co-treated with epicatechin gallate co-treated with gallocatechol co-treated with gallocatechin gallate] affects glucuronosyltransferase activity, in Intestine, Small (PMID 25663641)
- the compound inhibits the reaction [[Methotrexate affects glutathione metabolic process] which results in decreased abundance of Glutathione], in Liver (PMID 34802285)
- the compound inhibits the reaction [Methotrexate results in decreased glutathione peroxidase activity], in Liver (PMID 34802285)
- the compound inhibits the reaction [sodium arsenite results in decreased glutathione peroxidase activity], in Liver (PMID 39182636)
- the compound inhibits the reaction [Methotrexate results in increased L-aspartate:2-oxoglutarate aminotransferase activity], in Serum (PMID 34802285)
- the compound inhibits the reaction [sodium arsenite results in increased L-aspartate:2-oxoglutarate aminotransferase activity], in Serum (PMID 39182636)
- the compound inhibits the reaction [Methotrexate results in increased leukocyte migration involved in inflammatory response], in Liver (PMID 34802285)
- the compound inhibits the reaction [sodium arsenite results in increased leukocyte migration involved in inflammatory response], in Liver (PMID 39182636)
- the compound inhibits the reaction [Methotrexate results in increased lipid droplet formation], in Liver (PMID 34802285)
- the compound results in increased lipid droplet formation, in 3T3-L1 Cells, Adipocytes (PMID 30445784)
- the compound inhibits the reaction [[Methotrexate results in increased lipid oxidation] which results in increased abundance of Malondialdehyde], in Liver (PMID 34802285)
- the compound inhibits the reaction [APOE protein mutant form results in increased lipoprotein oxidation], in Plasma (PMID 9409251)
- the compound results in increased negative regulation of apoptotic process, in Basal Forebrain, Cell Line (PMID 20133810)
- the compound inhibits the reaction [[sodium arsenite affects nitric oxide metabolic process] which results in increased abundance of Nitric Oxide], in Liver (PMID 39182636)
- [the compound results in decreased nitric oxide production involved in inflammatory response] which results in decreased abundance of Nitric Oxide, in Cell Line, Tumor, RAW 264.7 Cells (PMID 34581093)
- the compound analog results in increased positive regulation of cell death, in Neural Stem Cells, Neuroglia, Cell Line, Tumor, Hybrid Cells (PMID 23628706)
- the compound analog results in decreased positive regulation of cell population proliferation, in Neural Stem Cells, Neuroglia, Cell Line, Tumor, Hybrid Cells (PMID 23628706)
- the compound inhibits the reaction [lipopolysaccharide, E coli O55-B5 results in increased positive regulation of membrane permeability], in Pulmonary Alveoli (PMID 30453148)
- the compound inhibits the reaction [Benzo(a)pyrene results in increased reactive oxygen species biosynthetic process], in Fibroblasts, Cell Line, Transformed (PMID 28533128)
- the compound inhibits the reaction [Methotrexate results in decreased superoxide dismutase activity], in Liver (PMID 34802285)
- the compound inhibits the reaction [sodium arsenite results in decreased superoxide dismutase activity], in Liver (PMID 39182636)

Compound: Catechin (MeSH D002392)
